Pathway figure: Illustration depicting primary signalling mechanisms of different neuronal and astrocytic proteins encoded by genes implicated in ID/ASDs
Paper: Understanding intellectual disability and autism spectrum disorders from common mouse models: synapses to behaviour. Vijaya Verma, et al. Open Biol. 2019 Jun;9(6):180265. PMC6597757, F2
Automatic matches of the figure's words to Homo sapiens gene names (unchecked): MECP2, SHANK3, MTOR

Caption: Illustration depicting primary signalling mechanisms of different neuronal and astrocytic proteins encoded by genes implicated in ID/ASDs. Activation of the pre-synapse leads to neurotransmitter release. The neurotransmitter binds to the corresponding receptors; these allow the influx of divalent ions that trigger several downstream signalling cascades. (1) Activation of group I mGluRs leads to dephosphorylation of FMRP by PP2A. This dephosphorylation displaces FMRP from mRNA promoting their translation. Simultaneously, PP2A inhibits extracellular signal-regulated kinase (ERK)-mediated protein synthesis. On a slower time scale, mGluR activation stimulates the mTOR pathway, which, consequently, re-phosphorylates FMRP and inhibits mRNA translation. (2) NMDAR activation leads to phosphorylation of CaMKII, which in turn phosphorylates SYNGAP1and traffics AMPARs to the postsynaptic membrane via ERK. (3) SHANK3 is expressed downstream of group I mGluRs and regulates signalling via HOMER, which might also regulate NMDAR-mediated signalling. In addition, SHANK3 interacts with NMDAR via GKAP and PSD95, thereby regulating synaptic plasticity. (4) NEUROLIGIN3 interacts directly with NEUREXINS and maintains the stability of the excitatory synapse, whereas NEUROLIGIN2 regulates inhibitory synapse function via GEPHYRIN and COLLYBISTIN. (5) MeCP2 regulates expression of different plasticity-related genes in neurons as well as in astrocytes.
